ARHGAP9 (Homo sapiens): relations recorded in Comparative Toxicogenomics Database
Gene-to-gene relations here were derived automatically, often by joining two papers through a shared chemical. They need not mean that one gene acts on the other.

ARHGAP9 has its expression controlled by NOG [PMID 27188386].
ARHGAP9 has its state changed by CXCL8 [PMID 25435355, 28238931]; HSPA1A [PMID 25435355, 31730894].
ARHGAP9 is affected by 5-aza-2'-deoxycytidine [PMID 23300844]; Arsenic Trioxide [PMID 15894607]; Butylparaben [PMID 17121429]; CGP 52608 [PMID 28238834]; N(alpha)-methyl-L-tryptophan [PMID 31054353]; acrylamide [PMID 32763439]; aflatoxin B1 [PMID 30157460]; all-trans-retinoic acid [PMID 15894607, 20488242, 33167477]; amiodarone [PMID 19774075]; benzo[a]pyrene [PMID 25435355]; choline [PMID 17616785]; cisplatin [PMID 23300844]; copper(II) sulfate [PMID 19549813]; deguelin [PMID 33512557]; diethyl maleate [PMID 33545341]; dorsomorphin [PMID 27188386]; entinostat [PMID 26272509, 27188386]; fenpyroximate [PMID 33512557]; methylparaben [PMID 17121429]; nickel atom [PMID 25583101]; ozone [PMID 35430440]; sodium arsenite [PMID 34032870]; sunitinib [PMID 31533062]; tebufenpyrad [PMID 33512557]; thifluzamide [PMID 33512557].
ARHGAP9 is in a complex with RORA.